Organism: Coxiella burnetii (strain CbuK_Q154) (Coxiella burnetii (strain Q154))

Member: D-alanine--D-alanine ligase, gene ddl (CbuK_1202), UniProt B6J7Z1, EC 6.3.2.4
  2 D-alanine + ATP = D-alanyl-D-alanine + ADP + phosphate + H(+) [RHEA:11224]
  Cofactors: Mg(2+), Mn(2+)
  Location: Cytoplasm
  Function: Cell wall formation.
  Evidence for the pathway: by sequence model
Member: Phospho-N-acetylmuramoyl-pentapeptide-transferase, gene mraY (CbuK_1926), UniProt B6J5K9, EC 2.7.8.13
  UDP-N-acetyl-alpha-D-muramoyl-L-alanyl-gamma-D-glutamyl-meso-2,6-diaminopimeloyl-D-alanyl-D-alanine + di-trans,octa-cis-undecaprenyl phosphate = di-trans,octa-cis-undecaprenyl diphospho-N-acetyl-alpha-D-muramoyl-L-alanyl-D-glutamyl-meso-2,6-diaminopimeloyl-D-alanyl-D-alanine + UMP [RHEA:28386]
  Cofactors: Mg(2+)
  Location: Cell inner membrane; Multi-pass membrane protein
  Evidence for the pathway: by sequence model
Member: UDP-N-acetylglucosamine 1-carboxyvinyltransferase, gene murA (CbuK_1504), UniProt B6J8R8, EC 2.5.1.7
  phosphoenolpyruvate + UDP-N-acetyl-alpha-D-glucosamine = UDP-N-acetyl-3-O-(1-carboxyvinyl)-alpha-D-glucosamine + phosphate [RHEA:18681]
  Location: Cytoplasm
  Evidence for the pathway: by sequence model
Member: UDP-N-acetylenolpyruvoylglucosamine reductase, gene murB (CbuK_1917), UniProt B6J5K1, EC 1.3.1.98
  UDP-N-acetyl-alpha-D-muramate + NADP(+) = UDP-N-acetyl-3-O-(1-carboxyvinyl)-alpha-D-glucosamine + NADPH + H(+) [RHEA:12248]
  Cofactors: FAD
  Location: Cytoplasm
  Evidence for the pathway: by sequence model
Member: UDP-N-acetylmuramate--L-alanine ligase, gene murC (CbuK_1918), UniProt B6J5K2, EC 6.3.2.8
  UDP-N-acetyl-alpha-D-muramate + L-alanine + ATP = UDP-N-acetyl-alpha-D-muramoyl-L-alanine + ADP + phosphate + H(+) [RHEA:23372]
  Location: Cytoplasm
  Evidence for the pathway: by sequence model
Member: UDP-N-acetylmuramoylalanine--D-glutamate ligase, gene murD (CbuK_1922), UniProt B6J5K6, EC 6.3.2.9
  UDP-N-acetyl-alpha-D-muramoyl-L-alanine + D-glutamate + ATP = UDP-N-acetyl-alpha-D-muramoyl-L-alanyl-D-glutamate + ADP + phosphate + H(+) [RHEA:16429]
  Location: Cytoplasm
  Evidence for the pathway: by sequence model
Member: UDP-N-acetylglucosamine--N-acetylmuramyl-(pentapeptide) pyrophosphoryl-undecaprenol N-acetylglucosamine transferase, gene murG (CbuK_1919), UniProt B6J5K3, EC 2.4.1.227
  di-trans,octa-cis-undecaprenyl diphospho-N-acetyl-alpha-D-muramoyl-L-alanyl-D-glutamyl-meso-2,6-diaminopimeloyl-D-alanyl-D-alanine + UDP-N-acetyl-alpha-D-glucosamine = di-trans,octa-cis-undecaprenyl diphospho-[N-acetyl-alpha-D-glucosaminyl-(1->4)]-N-acetyl-alpha-D-muramoyl-L-alanyl-D-glutamyl-meso-2,6-diaminopimeloyl-D-alanyl-D-alanine + UDP + H(+) [RHEA:31227]
  Location: Cell inner membrane; Peripheral membrane protein; Cytoplasmic side
  Function: Cell wall formation. Catalyzes the transfer of a GlcNAc subunit on undecaprenyl-pyrophosphoryl-MurNAc-pentapeptide (lipid intermediate I) to form undecaprenyl-pyrophosphoryl-MurNAc-(pentapeptide)GlcNAc (lipid intermediate II).
  Evidence for the pathway: by sequence model

Pathway: peptidoglycan biosynthesis (cell wall biogenesis) in Coxiella burnetii (strain CbuK_Q154) (Coxiella burnetii (strain Q154)).
